Reaction: H2O + 2-Hydroxyhepta-2,4-dienedioate <-> 4-Hydroxy-2-ketopimelate (SABIO-RK)